dihydroresveratrol
Homo sapiens, Comparative Toxicogenomics Database, MeSH C544754

Dihydroresveratrol results in increased activity of protein:
- AHR (PMID 28279696)

Dihydroresveratrol results in decreased expression of:
- FABP4 (PMID 21852083)

Interactions in context:
- dihydroresveratrol inhibits the reaction [Tetrachlorodibenzodioxin results in increased activity of AHR protein] (PMID 28279696)

Effects on cell and tissue processes:
- dihydroresveratrol inhibits the reaction [tert-Butylhydroperoxide results in increased lipid oxidation], in Embryo, Mammalian, Fibroblasts, Cells, Cultured (PMID 11316812)
- dihydroresveratrol inhibits the reaction [[tert-Butylhydroperoxide results in increased lipid oxidation] which results in increased abundance of Thiobarbituric Acid Reactive Substances], in Embryo, Mammalian, Fibroblasts, Cells, Cultured (PMID 11316812)
